Ligand: 2AG (made or released through Dagla)
Organism: Mus musculus

Receptors in cell-cell communication lists:
1. Cnr1 (Cannabinoid receptor 1): listed by CellChatDB v2; 2-AG signalling; non-protein signaling; PMID 15115777
2. Cnr2 (Cannabinoid receptor 2): listed by CellChatDB v2; 2-AG signalling; non-protein signaling; PMID 15115778
3. Gpr55 (G protein-coupled receptor 55): listed by CellChatDB v2; 2-AG signalling; non-protein signaling; PMID 20298715